1-naphthylacetylspermine
Mus musculus, Comparative Toxicogenomics Database, MeSH C067506

Effects on cell and tissue processes:
- 1-naphthylacetylspermine inhibits the reaction [Cocaine results in increased locomotion involved in locomotory behavior], in Brain (PMID 28194001)
